# C1b-C4a:N1a+*-*+O4a:C2b-C2b; C1y-C1y:*-*:C1x+N1y+O2x-C1x+N1y+O2x; C1y-C1y:*-*:C2y+C6a+N1y-C2y+C6a+N1y
KEGG reaction class RC01392 (atom-type changes at the reaction centre, the different atoms and the matched atoms)

Substrate-product pairs
  Clavaminic acid / Clavulanate-9-aldehyde

Reactions
  Clavaminic acid <=> Clavulanate-9-aldehyde (R05470)

Pathways
  Clavulanic acid biosynthesis (rn00331)
  Metabolic pathways (rn01100)
  Biosynthesis of secondary metabolites (rn01110)
